3,4-Dihydro-7-hydroxy-2-methylene-3-oxo-2H-1,4-benzoxazine-5-carboxylate <=> 3,4-Dihydro-7-methoxy-2-methylene-3-oxo-2H-1,4-benzoxazine-5-carboxylic acid
KEGG reaction R11364

Equation:
3,4-Dihydro-7-hydroxy-2-methylene-3-oxo-2H-1,4-benzoxazine-5-carboxylate <=> 3,4-Dihydro-7-methoxy-2-methylene-3-oxo-2H-1,4-benzoxazine-5-carboxylic acid

Compounds:
  3,4-Dihydro-7-methoxy-2-methylene-3-oxo-2H-1,4-benzoxazine-5-carboxylic acid (C11468, C11H9NO5)
  3,4-Dihydro-7-hydroxy-2-methylene-3-oxo-2H-1,4-benzoxazine-5-carboxylate (C21307, C10H7NO5)

Substrate-product pairs:
  3,4-Dihydro-7-methoxy-2-methylene-3-oxo-2H-1,4-benzoxazine-5-carboxylic acid / 3,4-Dihydro-7-hydroxy-2-methylene-3-oxo-2H-1,4-benzoxazine-5-carboxylate (RC00392)

Pathways:
  Biosynthesis of enediyne antibiotics (map01059)
  Metabolic pathways (map01100)
  Biosynthesis of secondary metabolites (map01110)

Modules:
  C-1027 benzoxazolinate moiety biosynthesis, chorismate => benzoxazolinyl-CoA (M00826)

Enzymes:
  (EC 2.1.1.-)

Orthologs:
  O-methyltransferase (sgcD4, K21178)

Comment:
  methyltransferase
  incomplete reaction
